Xaa-Trp aminopeptidase
EC 3.4.11.16
Class: Hydrolases > Acting on peptide bonds (peptidases) > Aminopeptidases
Also called: aminopeptidase W; aminopeptidase X-Trp; X-Trp aminopeptidase

Reaction:
* Release of a variety of N-terminal residues (especially glutamate and leucine) from peptides, provided tryptophan (or at least phenylalanine or tyrosine) is the penultimate residue. Also acts on Glu!Trp, Leu!Trp and a number of other dipeptides

Comment:
* A glycoprotein containing Zn2+, from renal and intestinal brush border membranes. In peptidase family M9.

History:
* EC 3.4.11.16 created 1989

References:
* Gee NS and Kenny AJ. Proteins of the kidney microvillar membrane. The 130 kDa protein in pig kidney, recognized by monoclonal antibody GK5C1, is an ectoenzyme with aminopeptidase activity. Biochem J 230:753-64 (1985) PMID:4062876
* Gee NS and Kenny AJ. Proteins of the kidney microvillar membrane. Enzymic and molecular properties of aminopeptidase W. Biochem J 246:97-102 (1987) PMID:2890346
